Pathway figure: PI3K/Akt/mTOR Signaling Pathway: Role in Esophageal Squamous Cell Carcinoma, Regulatory Mechanisms and Opportunities for Targeted Therapy
Paper: PI3K/Akt/mTOR Signaling Pathway: Role in Esophageal Squamous Cell Carcinoma, Regulatory Mechanisms and Opportunities for Targeted Therapy. Qian Luo, et al. Front Oncol. 2022;12:852383. PMC8980269, F1
Automatic matches of the figure's words to Homo sapiens gene names (unchecked): SLC39A6, KRT17, BMI1, RAP1A, MCM10, NDRG2, GPX3, ALDH1A1, SDCBP, MTOR, SOX2, IQGAP1, MAEL, TRIM27, IGFBPL1, CCL3, DNAJB6

Caption: Various regulatory molecules of PI3K/Akt/mTOR signaling pathway and physiological functions of these molecules. The PI3K/Akt/mTOR signaling pathway is usually regulated by various signaling molecules. By targeting major molecules in the PI3K/Akt/mTOR signaling pathway, these molecules play positive or negative roles in regulating cancer proliferation, metastasis, angiogenesis, stemness and chemoradiosensitivity.
